The Secretin Auxiliary Lipoprotein (SAL) Family (TC 8.A.2)
==========================================================

Transporter Classification Database family. Class 8: Accessory Factors Involved in Transport; subclass 8.A: Auxiliary transport proteins.

The PulS protein of Klebsiella pneumoniae, the OutS protein of Erwinia chrysanthemi and a functionally uncharacterized E. coli protein (EtpO, gbY09824) are homologous lipoproteins of 125-133 amino acyl residues. The former two proteins interact with and facilitate insertion of the secretins (TC #1.B.22), PulD and OutD, respectively. These secretins are the oligomeric, pore-forming, outer membrane protein constituents of the main terminal branch of the type II general protein secretory pathway (IISP; TC #3.A.5). Secretins of the IISP family contain two functional domains: a periplasmic N-terminal domain that recognizes the substrate secretory proteins, while the C-terminal domain forms the oligomeric pore. The extreme C-terminal 60 residues of PulD and OutD interact with PulS and OutS, respectively, which stabilize and facilitate insertion of the secretin into the outer membrane. PulS is therefore probably a chaperone and a "pilotin", guiding the secretin to the outer membrane. The pilotin function is dependent on the N-terminal acylated part of the SAL family member, while the C-terminal domain of the SAL protein interacts with the secretin.